Text mining of the figure suggests these Homo sapiens genes: STAT3, JAK3, CXCR2, CXCL2, CDH1

Caption: CXCR2 activated JAK3/STAT3 signaling pathway exacerbating hepatotoxicity associated with tacrolimus. The red and green arrows represented the expression of proteins after tacrolimus intervention, where the red arrows facing up meant the expression of proteins were up-regulated, the green arrows facing down meant the expression of proteins were down-regulated. The brown arrows represented the expression of proteins after CXCR2 antagonist intervention, where the arrows facing up meant the expression of proteins were up-regulated, the arrows facing down meant the expression of proteins were down-regulated. JAK3 and STAT3 referred to their phosphorylated forms (p-JAK3 and p-STAT3)
Paper: CXCR2 Activated JAK3/STAT3 Signaling Pathway Exacerbating Hepatotoxicity Associated with Tacrolimus. Xiao Chen, et al. Drug Des Devel Ther. 2024;18(NA). PMC11693940, F8
Pathway figure: CXCR2 activated JAK3/STAT3 signaling pathway exacerbating hepatotoxicity associated with tacrolimus
